Aromatase Deficiency
Source: PathBank, through Pathway Commons. Organism: Homo sapiens.
The pairs below are inferred automatically from reactions and complexes. Any citations are for those, not for the pair itself.

Network:
- AKR1D1 catalyses a step that precedes the step catalysed by HSD17B3.
- CYP17A1 catalyses a step that precedes the step catalysed by HSD3B1 [PMID 1944309, 2243100, 2770297, 9536209, 9931027, 10406467 and 15 more]; SRD5A1 [PMID 7578007, 10049998, 12915666, 14643063].
- CYP19A1 catalyses a step that precedes the step catalysed by HSD17B1 [PMID 2171939, 4370479, 8076586, 9435150, 12568797, 12697717 and 9 more]; SULT1E1 [PMID 4370479, 9435150, 11301044, 16024248, 16030167, 16054388 and 7 more].
- HSD17B1 catalyses a step that precedes the step catalysed by SULT1E1 [PMID 8185618, 11301044, 11535246, 12943747, 16054388, 18161906 and 3 more].
- HSD17B3 catalyses a step that precedes the step catalysed by AKR1D1 [PMID 17071532, 17158782, 25500266]; CYP19A1 [PMID 2171939, 2197970, 4370479, 8075637, 8076586, 8547185 and 8 more].
- HSD3B1 catalyses a step that precedes the step catalysed by CYP17A1 [PMID 1714904, 1944309, 2243100, 2770297, 2843762, 8550762 and 8 more]; SRD5A1 [PMID 1401999, 1673569, 1920284, 2066113, 2082186, 2139411 and 10 more].
- SRD5A1 catalyses a step that precedes the step catalysed by CYP19A1, UGT2B17.
- STS catalyses a step that precedes the step catalysed by HSD3B1 [PMID 1606923, 2770297, 10049998, 10487690, 11134149, 11886493 and 4 more].
- Each of hydron, NAD(+), NADH is consumed under control of HSD17B3.
- dioxygen is consumed under control of CYP19A1.
- 17beta-hydroxy-5alpha-androstan-3-one is consumed under control of SRD5A1.
- androst-4-ene-3,17-dione is consumed under control of CYP19A1 [PMID 2171939, 4370479, 8076586, 8265607, 8530621, 9211678 and 10 more]; HSD17B3 [PMID 2197970, 8075637, 8547185, 9536209, 12429500, 17071532 and 2 more].
- 17beta-estradiol is consumed under control of HSD17B1 [PMID 12697717, 12943747, 16054388, 19027824]; UGT2B11.
- dehydroepiandrosterone sulfate is consumed under control of STS [PMID 16054388].
- UDP-alpha-D-glucuronic acid is consumed under control of UGT2B11.
- 17alpha-hydroxyprogesterone is consumed under control of CYP17A1 [PMID 1714904, 2843762, 7578007, 8550762, 9326943, 9435441 and 12 more].
- estrone is consumed under control of HSD17B1 [PMID 12943747, 16054388, 18855374, 21232530]; SULT1E1 [PMID 7678732, 7779757, 8185618, 11535246].
- testosterone is consumed under control of AKR1D1 [PMID 21185810, 25500266]; CYP19A1 [PMID 2171939, 4370479, 8076586, 11751016, 16030167, 16054388 and 1 more]; HSD17B3; SRD5A1 [PMID 1944596, 2339109, 9208814, 9536209, 17986282]; UGT2B17 [PMID 8798464].
- 3'-phospho-5'-adenylyl sulfate is consumed under control of SULT1E1, SULT2B1.
- Each of 19-hydroxyandrost-4-ene-3,17-dione, 19-hydroxytestosterone, 3,17-dioxoandrost-4-en-19-al is consumed under control of CYP19A1 [PMID 4370479].
- dehydroepiandrosterone is consumed under control of HSD3B1 [PMID 2243100, 2770297, 9536209, 15261307, 16054388]; SULT2B1 [PMID 2268288, 8185618, 9799594, 11457664, 16855051].
- 17alpha-hydroxypregnenolone is consumed under control of CYP17A1 [PMID 7578007, 7893148, 9536209, 9931027, 10049998, 10406467 and 8 more]; HSD3B1 [PMID 1944309, 2243100, 2770297, 12205101, 12832414].
- 5b-Dihydrotestosterone is consumed under control of AKR1D1.
- Each of hydron, NADH is used to produce NAD(+), testosterone.
- dioxygen is used to produce 3,17-dioxoandrost-4-en-19-al, estrone, formic acid, water.
- NAD(+) is used to produce NADH, androst-4-ene-3,17-dione, hydron.
- Each of 17beta-hydroxy-5alpha-androstan-3-one, 5b-Dihydrotestosterone, 19-hydroxytestosterone is used to produce testosterone.
- androst-4-ene-3,17-dione is used to produce 19-hydroxyandrost-4-ene-3,17-dione, NAD(+); testosterone [PMID 2197970, 8075637, 8099587, 8547185, 9536209, 10049998 and 1 more].
- 17beta-estradiol is used to produce estrone [PMID 8099587, 9783542, 12697717, 12943747, 17067289, 19027824 and 3 more]; UDP; 17beta-estradiol 3-glucosiduronic acid [PMID 9295054, 15117964].
- dehydroepiandrosterone sulfate is used to produce dehydroepiandrosterone, sulfate.
- UDP-alpha-D-glucuronic acid is used to produce 17beta-estradiol 3-glucosiduronic acid, UDP.
- 17alpha-hydroxyprogesterone is used to produce androst-4-ene-3,17-dione [PMID 7578007, 10049998, 10406467, 12915666].
- estrone is used to produce 17beta-estradiol [PMID 8099587, 12732193, 12943747, 19027824]; estrone 3-sulfate [PMID 7678732, 7779757, 8185618]; adenosine 3',5'-bismonophosphate.
- testosterone is used to produce 19-hydroxytestosterone, 5b-Dihydrotestosterone, NADH, formic acid, hydron; 17beta-hydroxy-5alpha-androstan-3-one [PMID 1944596, 2339109, 9208814, 9536209, 17986282]; androst-4-ene-3,17-dione [PMID 10049998]; 17beta-estradiol [PMID 2171939, 2208160, 8076586]; testosterone 17-glucosiduronic acid [PMID 9295054, 11300766, 15117964].
- 3'-phospho-5'-adenylyl sulfate is used to produce adenosine 3',5'-bismonophosphate, dehydroepiandrosterone sulfate, estrone 3-sulfate.
- 19-hydroxyandrost-4-ene-3,17-dione is used to produce 3,17-dioxoandrost-4-en-19-al, water.
- dehydroepiandrosterone is used to produce androst-4-ene-3,17-dione [PMID 2243100, 9536209, 12832414]; adenosine 3',5'-bismonophosphate, dehydroepiandrosterone sulfate.
- 17alpha-hydroxypregnenolone is used to produce 17alpha-hydroxyprogesterone [PMID 12205101]; dehydroepiandrosterone [PMID 7578007, 7893148, 9536209, 9931027, 10049998, 10406467 and 1 more].
- 3,17-dioxoandrost-4-en-19-al is used to produce estrone, formic acid, water.
- AKR1D1 controls production of 5b-Dihydrotestosterone, testosterone.
- CYP17A1 controls production of androst-4-ene-3,17-dione [PMID 7578007, 10049998, 10406467, 12915666, 14522586, 15555913 and 6 more]; dehydroepiandrosterone [PMID 7578007, 7893148, 9536209, 9931027, 10049998, 10406467 and 8 more].
- CYP19A1 controls production of formic acid, water; 17beta-estradiol [PMID 2171939, 4370479, 8076586, 9435150, 16024248, 16030167 and 6 more]; estrone [PMID 2171939, 4370479, 8076586, 12568797, 16030167, 16054388]; testosterone [PMID 16949385]; 19-hydroxyandrost-4-ene-3,17-dione, 19-hydroxytestosterone, 3,17-dioxoandrost-4-en-19-al [PMID 4370479].
- HSD17B1 controls production of 17beta-estradiol [PMID 12943747, 16054388, 18855374]; estrone [PMID 12697717, 12943747, 16054388, 19027824].
- HSD17B3 controls production of NAD(+), NADH, androst-4-ene-3,17-dione, hydron; testosterone [PMID 2197970, 8075637, 8547185, 9536209, 12429500, 17071532 and 2 more].
- HSD3B1 controls production of androst-4-ene-3,17-dione [PMID 2243100, 2770297, 9536209, 16054388]; 17alpha-hydroxyprogesterone [PMID 2243100, 12205101].
- SRD5A1 controls production of 17beta-hydroxy-5alpha-androstan-3-one [PMID 1944596, 2339109, 9208814, 9536209, 17986282]; testosterone.
- STS controls production of sulfate [PMID 1539590, 1606923, 2668275, 2765556, 2953589, 2969800 and 9 more]; dehydroepiandrosterone [PMID 2668275, 6957717, 16054388].
- SULT1E1 controls production of estrone 3-sulfate [PMID 7678732, 7779757, 8185618]; adenosine 3',5'-bismonophosphate.
- SULT2B1 controls production of adenosine 3',5'-bismonophosphate, dehydroepiandrosterone sulfate.
- UGT2B11 controls production of UDP [PMID 8687483, 16258079]; 17beta-estradiol 3-glucosiduronic acid.
- UGT2B17 controls production of testosterone 17-glucosiduronic acid.
- hydron reacts with NADH, androst-4-ene-3,17-dione.
- dioxygen reacts with 19-hydroxyandrost-4-ene-3,17-dione, 3,17-dioxoandrost-4-en-19-al.
- NAD(+) reacts with testosterone.
- androst-4-ene-3,17-dione reacts with NADH.
- 17beta-estradiol reacts with UDP-alpha-D-glucuronic acid.
- estrone reacts with 3'-phospho-5'-adenylyl sulfate.
- 3'-phospho-5'-adenylyl sulfate reacts with dehydroepiandrosterone.

Genes (12): AKR1D1, CYP17A1, CYP19A1, HSD17B1, HSD17B3, HSD3B1, SRD5A1, STS, SULT1E1, SULT2B1, UGT2B11, UGT2B17
Small molecules (27): 17alpha-hydroxypregnenolone; 17alpha-hydroxyprogesterone; 17beta-estradiol; 17beta-estradiol 3-glucosiduronic acid; 17beta-hydroxy-5alpha-androstan-3-one; 19-hydroxyandrost-4-ene-3,17-dione; 19-hydroxytestosterone; 3'-phospho-5'-adenylyl sulfate; 3,17-dioxoandrost-4-en-19-al; 5b-Dihydrotestosterone; NAD(+); NADH; UDP; UDP-alpha-D-glucuronic acid; adenosine 3',5'-bismonophosphate; androst-4-ene-3,17-dione; dehydroepiandrosterone; dehydroepiandrosterone sulfate; dioxygen; estrone; estrone 3-sulfate; formic acid; hydron; sulfate; testosterone; testosterone 17-glucosiduronic acid; water